Coenzyme M-coenzyme B heterodisulfide reduction in Methanosarcina mazei (strain ATCC BAA-159 / DSM 3647 / Goe1 / Go1 / JCM 11833 / OCM 88) (Methanosarcina frisia)

Class: Cofactor metabolism

Sub-pathway: coenzyme B and coenzyme M from coenzyme M-coenzyme B heterodisulfide
Step 1 of 1: Ferredoxin:CoB-CoM heterodisulfide reductase subunit A, gene hdrA (MM_0056), UniProt Q8Q0T0, EC 1.8.7.3
  coenzyme B + coenzyme M + 2 oxidized [2Fe-2S]-[ferredoxin] = coenzyme M-coenzyme B heterodisulfide + 2 reduced [2Fe-2S]-[ferredoxin] + 2 H(+) [RHEA:55160]
  Cofactors: [4Fe-4S] cluster, FAD
  Location: Cytoplasm
  Evidence for the pathway: by similarity
Step 1 of 1: Ferredoxin:CoB-CoM heterodisulfide reductase subunit B, gene hdrB (MM_0980), UniProt Q8PY83, EC 1.8.7.3
  coenzyme B + coenzyme M + 2 oxidized [2Fe-2S]-[ferredoxin] = coenzyme M-coenzyme B heterodisulfide + 2 reduced [2Fe-2S]-[ferredoxin] + 2 H(+) [RHEA:55160]
  Cofactors: [4Fe-4S] cluster
  Location: Cytoplasm
  Evidence for the pathway: by similarity
Step 1 of 1: Ferredoxin:CoB-CoM heterodisulfide reductase subunit C, gene hdrC (MM_0979), UniProt Q8PY84, EC 1.8.7.3
  coenzyme B + coenzyme M + 2 oxidized [2Fe-2S]-[ferredoxin] = coenzyme M-coenzyme B heterodisulfide + 2 reduced [2Fe-2S]-[ferredoxin] + 2 H(+) [RHEA:55160]
  Cofactors: [4Fe-4S] cluster
  Location: Cytoplasm
  Evidence for the pathway: by similarity
Step 1 of 1: Dihydromethanophenazine:CoB--CoM heterodisulfide reductase subunit D, gene hdrD (MM_1844), UniProt Q8PVW3, EC 1.8.98.1
  methanophenazine + coenzyme B + coenzyme M = dihydromethanophenazine + coenzyme M-coenzyme B heterodisulfide [RHEA:18085] PMID:9555882
  Cofactors: [4Fe-4S] cluster
  Location: Cell membrane
  Evidence for the pathway: curator inference
Step 1 of 1: Dihydromethanophenazine:CoB--CoM heterodisulfide reductase subunit E, gene hdrE (MM_1843), UniProt Q8PVW4, EC 1.8.98.1
  methanophenazine + coenzyme B + coenzyme M = dihydromethanophenazine + coenzyme M-coenzyme B heterodisulfide [RHEA:18085] PMID:9555882
  Cofactors: heme b
  Location: Cell membrane; Multi-pass membrane protein
  Evidence for the pathway: curator inference
